Betaine biosynthesis via choline pathway in Xanthomonas euvesicatoria pv. vesicatoria (strain 85-10) (Xanthomonas campestris pv. vesicatoria)

Class: Amine and polyamine biosynthesis

Sub-pathway: betaine aldehyde from choline (cytochrome c reductase route)
Step 1 of 1: Oxygen-dependent choline dehydrogenase, gene betA (XCV0774), UniProt Q3BXK8, EC 1.1.99.1, 1.2.1.8
  choline + A = betaine aldehyde + AH2 [RHEA:17433]
  betaine aldehyde + NAD(+) + H2O = glycine betaine + NADH + 2 H(+) [RHEA:15305]
  Cofactors: FAD
  Evidence for the pathway: by sequence model

Sub-pathway: betaine from betaine aldehyde
Step 1 of 1: Betaine aldehyde dehydrogenase, gene betB (XCV0775), UniProt Q3BXK7, EC 1.2.1.8
  betaine aldehyde + NAD(+) + H2O => glycine betaine + NADH + 2 H(+) [RHEA:15305]
  Cofactors: K(+)
  Evidence for the pathway: by sequence model
